PathWhiz transport with no transporter recorded (Rattus norvegicus)

PC(20:4(5Z,8Z,11Z,14Z)/24:1(15Z)): Endoplasmic Reticulum Membrane <=> Mitochondrial membrane
PE(20:4(8Z,11Z,14Z,17Z)/20:4(8Z,11Z,14Z,17Z)): Mitochondrial Inner Membrane => Mitochondrial membrane
PE(20:4(8Z,11Z,14Z,17Z)/20:4(8Z,11Z,14Z,17Z)): Endoplasmic Reticulum Membrane => Mitochondrial membrane
PC(20:4(8Z,11Z,14Z,17Z)/20:4(8Z,11Z,14Z,17Z)): Endoplasmic Reticulum Membrane <=> Mitochondrial membrane
PE(20:4(8Z,11Z,14Z,17Z)/20:5(5Z,8Z,11Z,14Z,17Z)): Mitochondrial Inner Membrane => Mitochondrial membrane
PE(20:4(8Z,11Z,14Z,17Z)/20:5(5Z,8Z,11Z,14Z,17Z)): Endoplasmic Reticulum Membrane => Mitochondrial membrane
PC(20:4(8Z,11Z,14Z,17Z)/20:5(5Z,8Z,11Z,14Z,17Z)): Endoplasmic Reticulum Membrane <=> Mitochondrial membrane
PE(20:4(8Z,11Z,14Z,17Z)/22:0): Mitochondrial Inner Membrane => Mitochondrial membrane
PE(20:4(8Z,11Z,14Z,17Z)/22:0): Endoplasmic Reticulum Membrane => Mitochondrial membrane
PC(20:4(8Z,11Z,14Z,17Z)/22:0): Endoplasmic Reticulum Membrane <=> Mitochondrial membrane
PE(20:4(8Z,11Z,14Z,17Z)/22:1(13Z)): Mitochondrial Inner Membrane => Mitochondrial membrane
PE(20:4(8Z,11Z,14Z,17Z)/22:1(13Z)): Endoplasmic Reticulum Membrane => Mitochondrial membrane
PC(20:4(8Z,11Z,14Z,17Z)/22:1(13Z)): Endoplasmic Reticulum Membrane <=> Mitochondrial membrane
PE(20:4(8Z,11Z,14Z,17Z)/22:2(13Z,16Z)): Mitochondrial Inner Membrane => Mitochondrial membrane
PE(20:4(8Z,11Z,14Z,17Z)/22:2(13Z,16Z)): Endoplasmic Reticulum Membrane => Mitochondrial membrane
PC(20:4(8Z,11Z,14Z,17Z)/22:2(13Z,16Z)): Endoplasmic Reticulum Membrane <=> Mitochondrial membrane
PE(20:4(8Z,11Z,14Z,17Z)/22:4(7Z,10Z,13Z,16Z)): Mitochondrial Inner Membrane => Mitochondrial membrane
PE(20:4(8Z,11Z,14Z,17Z)/22:4(7Z,10Z,13Z,16Z)): Endoplasmic Reticulum Membrane => Mitochondrial membrane
PC(20:4(8Z,11Z,14Z,17Z)/22:4(7Z,10Z,13Z,16Z)): Endoplasmic Reticulum Membrane <=> Mitochondrial membrane
PE(20:4(8Z,11Z,14Z,17Z)/22:5(4Z,7Z,10Z,13Z,16Z)): Mitochondrial Inner Membrane => Mitochondrial membrane
PE(20:4(8Z,11Z,14Z,17Z)/22:5(4Z,7Z,10Z,13Z,16Z)): Endoplasmic Reticulum Membrane => Mitochondrial membrane
PC(20:4(8Z,11Z,14Z,17Z)/22:5(4Z,7Z,10Z,13Z,16Z)): Endoplasmic Reticulum Membrane <=> Mitochondrial membrane
PE(20:4(8Z,11Z,14Z,17Z)/22:5(7Z,10Z,13Z,16Z,19Z)): Mitochondrial Inner Membrane => Mitochondrial membrane
PE(20:4(8Z,11Z,14Z,17Z)/22:5(7Z,10Z,13Z,16Z,19Z)): Endoplasmic Reticulum Membrane => Mitochondrial membrane
PC(20:4(8Z,11Z,14Z,17Z)/22:5(7Z,10Z,13Z,16Z,19Z)): Endoplasmic Reticulum Membrane <=> Mitochondrial membrane
PE(20:4(8Z,11Z,14Z,17Z)/22:6(4Z,7Z,10Z,13Z,16Z,19Z)): Mitochondrial Inner Membrane => Mitochondrial membrane
PE(20:4(8Z,11Z,14Z,17Z)/22:6(4Z,7Z,10Z,13Z,16Z,19Z)): Endoplasmic Reticulum Membrane => Mitochondrial membrane
PC(20:4(8Z,11Z,14Z,17Z)/22:6(4Z,7Z,10Z,13Z,16Z,19Z)): Endoplasmic Reticulum Membrane <=> Mitochondrial membrane
PE(20:4(8Z,11Z,14Z,17Z)/24:0): Mitochondrial Inner Membrane => Mitochondrial membrane
PE(20:4(8Z,11Z,14Z,17Z)/24:0): Endoplasmic Reticulum Membrane => Mitochondrial membrane
PC(20:4(8Z,11Z,14Z,17Z)/24:0): Endoplasmic Reticulum Membrane <=> Mitochondrial membrane
PE(20:4(8Z,11Z,14Z,17Z)/24:1(15Z)): Mitochondrial Inner Membrane => Mitochondrial membrane
PE(20:4(8Z,11Z,14Z,17Z)/24:1(15Z)): Endoplasmic Reticulum Membrane => Mitochondrial membrane
PC(20:4(8Z,11Z,14Z,17Z)/24:1(15Z)): Endoplasmic Reticulum Membrane <=> Mitochondrial membrane
PE(20:5(5Z,8Z,11Z,14Z,17Z)/20:5(5Z,8Z,11Z,14Z,17Z)): Mitochondrial Inner Membrane => Mitochondrial membrane
PE(20:5(5Z,8Z,11Z,14Z,17Z)/20:5(5Z,8Z,11Z,14Z,17Z)): Endoplasmic Reticulum Membrane => Mitochondrial membrane
PC(20:5(5Z,8Z,11Z,14Z,17Z)/20:5(5Z,8Z,11Z,14Z,17Z)): Endoplasmic Reticulum Membrane <=> Mitochondrial membrane
PE(20:5(5Z,8Z,11Z,14Z,17Z)/22:0): Mitochondrial Inner Membrane => Mitochondrial membrane
PE(20:5(5Z,8Z,11Z,14Z,17Z)/22:0): Endoplasmic Reticulum Membrane => Mitochondrial membrane
PC(20:5(5Z,8Z,11Z,14Z,17Z)/22:0): Endoplasmic Reticulum Membrane <=> Mitochondrial membrane
PE(20:5(5Z,8Z,11Z,14Z,17Z)/22:1(13Z)): Mitochondrial Inner Membrane => Mitochondrial membrane
PE(20:5(5Z,8Z,11Z,14Z,17Z)/22:1(13Z)): Endoplasmic Reticulum Membrane => Mitochondrial membrane
PC(20:5(5Z,8Z,11Z,14Z,17Z)/22:1(13Z)): Endoplasmic Reticulum Membrane <=> Mitochondrial membrane
PE(20:5(5Z,8Z,11Z,14Z,17Z)/22:2(13Z,16Z)): Mitochondrial Inner Membrane => Mitochondrial membrane
PE(20:5(5Z,8Z,11Z,14Z,17Z)/22:2(13Z,16Z)): Endoplasmic Reticulum Membrane => Mitochondrial membrane
PC(20:5(5Z,8Z,11Z,14Z,17Z)/22:2(13Z,16Z)): Endoplasmic Reticulum Membrane <=> Mitochondrial membrane
PE(20:5(5Z,8Z,11Z,14Z,17Z)/22:4(7Z,10Z,13Z,16Z)): Mitochondrial Inner Membrane => Mitochondrial membrane
PE(20:5(5Z,8Z,11Z,14Z,17Z)/22:4(7Z,10Z,13Z,16Z)): Endoplasmic Reticulum Membrane => Mitochondrial membrane
PC(20:5(5Z,8Z,11Z,14Z,17Z)/22:4(7Z,10Z,13Z,16Z)): Endoplasmic Reticulum Membrane <=> Mitochondrial membrane
PE(20:5(5Z,8Z,11Z,14Z,17Z)/22:5(4Z,7Z,10Z,13Z,16Z)): Mitochondrial Inner Membrane => Mitochondrial membrane
PE(20:5(5Z,8Z,11Z,14Z,17Z)/22:5(4Z,7Z,10Z,13Z,16Z)): Endoplasmic Reticulum Membrane => Mitochondrial membrane
PC(20:5(5Z,8Z,11Z,14Z,17Z)/22:5(4Z,7Z,10Z,13Z,16Z)): Endoplasmic Reticulum Membrane <=> Mitochondrial membrane
PE(20:5(5Z,8Z,11Z,14Z,17Z)/22:5(7Z,10Z,13Z,16Z,19Z)): Mitochondrial Inner Membrane => Mitochondrial membrane
PE(20:5(5Z,8Z,11Z,14Z,17Z)/22:5(7Z,10Z,13Z,16Z,19Z)): Endoplasmic Reticulum Membrane => Mitochondrial membrane
PC(20:5(5Z,8Z,11Z,14Z,17Z)/22:5(7Z,10Z,13Z,16Z,19Z)): Endoplasmic Reticulum Membrane <=> Mitochondrial membrane
PE(20:5(5Z,8Z,11Z,14Z,17Z)/22:6(4Z,7Z,10Z,13Z,16Z,19Z)): Mitochondrial Inner Membrane => Mitochondrial membrane
PE(20:5(5Z,8Z,11Z,14Z,17Z)/22:6(4Z,7Z,10Z,13Z,16Z,19Z)): Endoplasmic Reticulum Membrane => Mitochondrial membrane
PC(20:5(5Z,8Z,11Z,14Z,17Z)/22:6(4Z,7Z,10Z,13Z,16Z,19Z)): Endoplasmic Reticulum Membrane <=> Mitochondrial membrane
PE(20:5(5Z,8Z,11Z,14Z,17Z)/24:0): Mitochondrial Inner Membrane => Mitochondrial membrane
PE(20:5(5Z,8Z,11Z,14Z,17Z)/24:0): Endoplasmic Reticulum Membrane => Mitochondrial membrane
PC(20:5(5Z,8Z,11Z,14Z,17Z)/24:0): Endoplasmic Reticulum Membrane <=> Mitochondrial membrane
PE(20:5(5Z,8Z,11Z,14Z,17Z)/24:1(15Z)): Mitochondrial Inner Membrane => Mitochondrial membrane
PE(20:5(5Z,8Z,11Z,14Z,17Z)/24:1(15Z)): Endoplasmic Reticulum Membrane => Mitochondrial membrane
PC(20:5(5Z,8Z,11Z,14Z,17Z)/24:1(15Z)): Endoplasmic Reticulum Membrane <=> Mitochondrial membrane
PE(22:0/22:0): Mitochondrial Inner Membrane => Mitochondrial membrane
PE(22:0/22:0): Endoplasmic Reticulum Membrane => Mitochondrial membrane
PC(22:0/22:0): Endoplasmic Reticulum Membrane <=> Mitochondrial membrane
PE(22:0/22:1(13Z)): Mitochondrial Inner Membrane => Mitochondrial membrane
PE(22:0/22:1(13Z)): Endoplasmic Reticulum Membrane => Mitochondrial membrane
PC(22:0/22:1(13Z)): Endoplasmic Reticulum Membrane <=> Mitochondrial membrane
PE(22:0/22:2(13Z,16Z)): Mitochondrial Inner Membrane => Mitochondrial membrane
PE(22:0/22:2(13Z,16Z)): Endoplasmic Reticulum Membrane => Mitochondrial membrane
PC(22:0/22:2(13Z,16Z)): Endoplasmic Reticulum Membrane <=> Mitochondrial membrane
PE(22:0/22:4(7Z,10Z,13Z,16Z)): Mitochondrial Inner Membrane => Mitochondrial membrane
PE(22:0/22:4(7Z,10Z,13Z,16Z)): Endoplasmic Reticulum Membrane => Mitochondrial membrane
PC(22:0/22:4(7Z,10Z,13Z,16Z)): Endoplasmic Reticulum Membrane <=> Mitochondrial membrane
PE(22:0/22:5(4Z,7Z,10Z,13Z,16Z)): Mitochondrial Inner Membrane => Mitochondrial membrane
PE(22:0/22:5(4Z,7Z,10Z,13Z,16Z)): Endoplasmic Reticulum Membrane => Mitochondrial membrane
PC(22:0/22:5(4Z,7Z,10Z,13Z,16Z)): Endoplasmic Reticulum Membrane <=> Mitochondrial membrane
PE(22:0/22:5(7Z,10Z,13Z,16Z,19Z)): Mitochondrial Inner Membrane => Mitochondrial membrane
PE(22:0/22:5(7Z,10Z,13Z,16Z,19Z)): Endoplasmic Reticulum Membrane => Mitochondrial membrane
PC(22:0/22:5(7Z,10Z,13Z,16Z,19Z)): Endoplasmic Reticulum Membrane <=> Mitochondrial membrane
PE(22:0/22:6(4Z,7Z,10Z,13Z,16Z,19Z)): Mitochondrial Inner Membrane => Mitochondrial membrane
PE(22:0/22:6(4Z,7Z,10Z,13Z,16Z,19Z)): Endoplasmic Reticulum Membrane => Mitochondrial membrane
PC(22:0/22:6(4Z,7Z,10Z,13Z,16Z,19Z)): Endoplasmic Reticulum Membrane <=> Mitochondrial membrane
PE(22:0/24:0): Mitochondrial Inner Membrane => Mitochondrial membrane
PE(22:0/24:0): Endoplasmic Reticulum Membrane => Mitochondrial membrane
PC(22:0/24:0): Endoplasmic Reticulum Membrane <=> Mitochondrial membrane
PE(22:0/24:1(15Z)): Mitochondrial Inner Membrane => Mitochondrial membrane
PE(22:0/24:1(15Z)): Endoplasmic Reticulum Membrane => Mitochondrial membrane
PC(22:0/24:1(15Z)): Endoplasmic Reticulum Membrane <=> Mitochondrial membrane
PE(22:1(13Z)/22:1(13Z)): Mitochondrial Inner Membrane => Mitochondrial membrane
PE(22:1(13Z)/22:1(13Z)): Endoplasmic Reticulum Membrane => Mitochondrial membrane